One subsystem of Larocque2014 - Metabolic reconstruction of Clostridium difficile pathogenic strain 630 (iMLTC806cdf) (BioModels MODEL1409240004), a genome-scale metabolic model of Clostridioides difficile 630: 6 reactions.

1. L-lysine 2,3-aminomutase, EC 5.4.3.2
   L-lysine -> (3S)-3,6-diaminohexanoate  (cytosol)

2. (3S)-3,6-diaminohexanoate 5,6-aminomutase, EC 5.4.3.3
   (3S)-3,6-diaminohexanoate -> (3S,5S)-3,5-diaminohexanoate  (cytosol)

3. (3S,5S)-3,5-diaminohexanoate:NAD+ oxidoreductase, EC 1.4.1.11
   H2O + NAD+ + (3S,5S)-3,5-diaminohexanoate -> NADH + H+ + ammonia + (S)-5-amino-3-oxohexanoate  (cytosol)

4. 3-keto-5-aminohexanoate cleavage
   acetyl-CoA + (S)-5-amino-3-oxohexanoate -> acetoacetate + L-3-aminobutyryl-CoA  (cytosol)

5. L-3-aminobutyryl-CoA amminoa-lyase, EC 4.3.1.14
   L-3-aminobutyryl-CoA -> ammonia + crotonyl-CoA  (cytosol)

6. butyrate-acetoacetate CoA-transferase, EC 2.8.3.9
   acetoacetate + butanoyl-CoA <-> 2-butanoate + acetoacetyl-CoA  (cytosol)

Subsystem: Lysine degradation